(+)-Neomenthol (cpd00433) in ModelSEED biochemistry

formula C10H20O, charge 0, mass 156.0; SMILES CC(C)[C@@H]1CC[C@@H](C)C[C@@H]1O; InChIKey NOOLISFMXDJSKH-UTLUCORTSA-N

Synonyms: (1S,2S,5R)-5-methyl-2-(propan-2-yl)cyclohexan-1-ol

KEGG C00553; MetaCyc CPD-1905; ChEBI 15402

Formed in:
- NADPH + H+ + (R)-(+)-Citronellal => NADP + (+)-Neomenthol (rxn35941, EC 1.1.1.71)
- NADH + H+ + (R)-(+)-Citronellal => NAD + (+)-Neomenthol (rxn35942, EC 1.1.1.71)
- NADPH + H+ + (S)-(-)-Citronellal => NADP + (+)-Neomenthol (rxn36018, EC 1.1.1.71)
- NADH + H+ + (S)-(-)-Citronellal => NAD + (+)-Neomenthol (rxn36019, EC 1.1.1.71)
- NADPH + Decanal => NADP + H+ + (+)-Neomenthol (rxn36020, EC 1.1.1.71)
- NADH + Decanal => NAD + H+ + (+)-Neomenthol (rxn36021, EC 1.1.1.71)
- NADPH + 3 H+ + Geranial => NADP + (+)-Neomenthol (rxn36022, EC 1.1.1.71)
- NADH + 3 H+ + Geranial => NAD + (+)-Neomenthol (rxn36023, EC 1.1.1.71)
Consumed in:
- NADP + (+)-Neomenthol <=> NADPH + H+ + l-Menthone (rxn01850, EC 1.1.1.208)
- Acetyl-CoA + (+)-Neomenthol <=> CoA + Neomenthyl acetate (rxn12172, EC 2.3.1.69)
- NADP + (+)-Neomenthol <=> NADPH + 3 H+ + 4-isopropylcyclohexenecarbaldehyde (rxn35876, EC 1.1.1.71)
- NAD + (+)-Neomenthol <=> NADH + 3 H+ + 4-isopropylcyclohexenecarbaldehyde (rxn35877, EC 1.1.1.71)